Relations of Homo sapiens RBMS1P1 in Comparative Toxicogenomics Database, through Pathway Commons

RBMS1P1 is affected by all-trans-retinoic acid [PMID 16054129]; aristolochic acid A [PMID 33212167].